Reaction: 7,7',9,9'-tetra-cis-lycopene = trans-lycopene
Not balanced or not checked.
Compounds:
- 7,7',9,9'-tetra-cis-lycopene (MNXM1094326; chebi:62466), C40H56, charge 0, SMILES CC(C)=CCC/C(C)=C/C=C\C(C)=C/C=C/C(C)=C/C=C/C=C(C)/C=C/C=C(C)\C=C/C=C(\C)CCC=C(C)C
- trans-lycopene (MNXM683737; seedM:cpd29956)

The same reaction in each source database:
- ModelSEED: 7,9,7',9'-Tetra-cis-lycopene = trans-lycopene

Names: RXN1F-467; rxn1465_p

Source identifiers: ModelSEED rxn33548
MetaNetX MNXR180335
